Regulon: CGSSp9BS68_11992 regulon
Species: Streptococcus pneumoniae SP9-BS68
Database: Abasy Atlas

Targets (39):
- CGSSp9BS68_11500, Competence protein
- CGSSp9BS68_11992, response regulator
- rplX, 50S ribosomal protein L24
- CGSSp9BS68_09771, MATE efflux family protein DinF
- CGSSp9BS68_09611, purine operon repressor
- CGSSp9BS68_10370, ribosomal protein L10
- CGSSp9BS68_06712, transcriptional regulator
- rpsH, 30S ribosomal protein S8
- CGSSp9BS68_04570, pyridoxine biosynthesis protein
- CGSSp9BS68_04495, oxidoreductase, Gfo/Idh/MocA family protein
- CGSSp9BS68_09546, immunity protein, putative
- CGSSp9BS68_10650, choline binding protein D
- CGSSp9BS68_11505, competence protein CglC
- rplE, 50S ribosomal protein L5
- CGSSp9BS68_09781, autolysin/N-acetylmuramoyl-L-alanine amidase
- CGSSp9BS68_10620, competence protein ComF, putative
- CGSSp9BS68_03623, ribosomal protein S14
- eno, phosphopyruvate hydratase
- CGSSp9BS68_01513, chaperone protein DnaK
- CGSSp9BS68_05698, DNA processing protein DprA, putative
- CGSSp9BS68_01768, hypothetical protein
- prsA, foldase protein PrsA
- CGSSp9BS68_01773, ABC transporter, ATP-binding protein
- CGSSp9BS68_10085, oxygen-independent coproporphyrinogen III oxidase, putative
- CGSSp9BS68_11982, competence-stimulating peptide type 1
- CGSSp9BS68_09761, competence damage-inducible protein A
- CGSSp9BS68_07542, competence protein CelB
- CGSSp9BS68_07547, competence protein CelA
- CGSSp9BS68_09766, recA protein
- CGSSp9BS68_03823, ribosomal protein L21
- CGSSp9BS68_01998, acyl carrier protein
- CGSSp9BS68_00757, immunoglobulin A1 protease
- CGSSp9BS68_11495, competence protein CglA
- CGSSp9BS68_02668, competence factor transport protein ComB
- CGSSp9BS68_03208, hypothetical protein
- CGSSp9BS68_02663, competence factor transporting ATP-binding/permease protein ComA
- CGSSp9BS68_03028, DNA repair protein RadC
- CGSSp9BS68_10940, hypothetical protein
- CGSSp9BS68_09112, isochorismatase family protein
